Caption: Porphyrin biosynthesis pathway. Aminolevulinic acid synthase catalyzes the production of delta-aminolevulinic acid from glycine and succinyl-CoA. Three subsequent reactions convert delta-aminolevulinic acid to uroporphyrinogen, which is converted to coproporphyrinogen by uroporphyrinogen decarboxylase (UROD). Three subsequent reactions result in the formation of heme. Familial porphyria cutanea tarda (PCT) is an autosomal dominant condition, caused by pathogenic variants in the UROD gene. Reduction in UROD activity below 20% causes accumulation of uroporphyrinogen, which deposits in the skin and liver causing the skin-blistering and hepatic injury characteristic of PCT. UROD pathogenic variants alone are insufficient to cause disease, and most cases of PCT are sporadic. Hepatic iron accumulation is required for both familial and sporadic disease. Specifically, hepatic iron is suspected to promote synthesis of a UROD inhibitor through a yet unknown oxidation reaction. Alcohol increases flux through the porphyrin pathway, increases iron absorption and contributes to formation of the UROD inhibitor.
Paper: Early presentation of adult-onset conditions: A dual diagnosis of hereditary hemochromatosis and porphyria cutanea tarda. Alanna Strong, et al. Mol Genet Metab Rep. 2020 Dec;25:100638. PMC7451419, Fig. 1
Pathway figure: Porphyrin biosynthesis pathway
